ornithine-citrulline shuttle

Organisms with evidence: Arabidopsis thaliana
Source: PlantCyc 17.0

Identifier: PWY-7060
Pathway class: Photosynthesis
Linked pathways: ammonia -> photorespiration I; CO2 -> Calvin-Benson-Bassham cycle; hydrogen carbonate -> photorespiration I
Expected taxonomic range: Viridiplantae
References: PMID 15273293, 19555410, 16143558

Summary:
In plants photorespiratory glycine oxidation in leaf mitochondria yields ammonia in large amounts. The excessive amount of cytotoxic ammonia inside mitochondria is refixed into glutamate in the chloroplasts [PMID 19555410] since the critical enzyme glutamate synthase (GOGAT) is exclusively located in the chloroplasts. However our knowledge about how ammonia is shuffled from mitochondria into chloroplasts is incomplete. The original thoughts are that ammonia itself is either actively or passively transported into chloroplasts and it is in the chloroplasts where ammonia is refixed. Two other proposals emerged since the discovery of a mitochondrial localized glutamine synthase which suggested that ammonia is refixed into glutamine within mitochondria [PMID 15273293] and transported, in the form of either glutamine [PMID 16143558] or citrulline [PMID 15273293, 8278506] into chloroplasts thereafter. In the form of citrulline, the ornithine-citrulline shuttle not only transfers ammonia from mitochondria to chloroplasts, it also simultaneously transfers one molecule of CO2 that is released from photorespiration back into chloroplasts for refixation. However, this proposed dual-functional shuttle comes with an energy cost. Comparing to the conventional proposal of direct ammonia transfer, it would consume two additional molecules of ATP. On the other hand, the glutamine-glutamate shuttle although only transfers ammonia would not cost any additional energy [PMID 16143558]. Up to date, there is not enough evidence to distinguish which one(s) of the three scenarios operate in vivo.

Reactions in order:
1. ammonium + L-glutamate + ATP => H+ + L-glutamine + ADP + phosphate (EC 6.3.1.2; GLUTAMINESYN-RXN)
   enzyme: glutamine synthetase [Arabidopsis thaliana], encoded by AT1G66200, AT5G37600, AT3G17820, AT5G16570; located in cytosol; evidence: PMID 14757761. Note: Plants have two types of glutamine synthetase isoenzymes: one located in the cytosol (GS1) and the other in the chloroplast (GS2). The Arabidopsis GS1 is encoded by a small subfamily of five genes, whereas GS2 is encoded by a single gene. GS1 is the major form of glutamine synthetase detected in the root. In leaves, both GS1 and GS2 are abundant. Four genes encoding the cytosolic glutamine synthetase, GLN1;1, GLN1;2, GLN1;3 and GLN1;4 are expressed in the root but in different cell types. GLN1;1 and GLN1;4 have high substrate affinities. GLN1;2 and GLN1;3 have low substrate affinities. GLN1;1 is up-regulated under nitrogen limitation and down-regulated by ammonium excess. GLN1;4 is also up-regulated under nitrogen starvation but in less abundance than GLN1;1. On the other hand, GLN1;2 is up-regulated by ammonium. GLN1;3 is inhibited by a high concentration of glutamate.
   enzyme: glutamine synthetase [Arabidopsis thaliana], encoded by AT5G35630; evidence: PMID 15273293. Note: The enzyme is dual targeted to mitochondria and chloroplasts. Glutamine synthase (GS) activity was detected in highly purified Arabidopsis leaf mitochondria and in purified chloroplasts. The GS activity in light-adapted leaf mitochondrial was 4-fold higher than the leaf GS activity and the mitochondrial GS activity was dark-stable. Furthermore, both mitochondrial and chloroplastic GS activities were shown induced in response to CO2 limitation, a photorespiratory stress. In contrast, GS activity was absent in root mitochondria. All these support a role of the mitochondrial GS in photorespiratory ammonia re-fixation.
   enzyme: cytosolic glutamine synthetase [Solanum lycopersicum], gene not recorded. Note: A novel cytosolic glutamine synthetase was found to be induced in mesophyll tissues of PSt infested or phosphinothricin treated tomato leaves. The possible role for glutamine synthetase in nitrogen mobilization during infection was explored in this study.
2. 2 ATP + L-glutamine + hydrogen carbonate + H2O => L-glutamate + carbamoyl phosphate + 2 ADP + phosphate + 2 H+ (EC 6.3.5.5; CARBPSYN-RXN)
   no enzyme is linked to this step in the database
3. L-ornithine + carbamoyl phosphate <=> H+ + L-citrulline + phosphate (EC 2.1.3.3; ORNCARBAMTRANSFER-RXN)
   enzyme: ornithine carbamoyltransferase [Arabidopsis thaliana], gene not recorded; located in mitochondrion
   enzyme: ornithine carbamoyltransferase [Arabidopsis thaliana], encoded by OTC (AT1G75330); evidence: PMID 10561504. Note: The cDNA encoding for ornithine carbamoyltransferase (OTC) has been identified from a T-DNA-tagged mutant. This mutant is sensitive to ornithine which accumulates due to a partial loss of function of the mutant allele of the OTC gene. The OTC gene overlaps with another, unrelated gene (AUL1), one of the rare cases of gene convergence observed in Arabidopsis thaliana.
   follows step 8
4. L-citrulline [in] => L-citrulline [out] (TRANS-RXN-227)
   enzyme: arginine/citrulline exchanger [Arabidopsis thaliana], encoded by AT1G79900; located in mitochondrion
5. L-citrulline [in] => L-citrulline [out] (TRANS-RXN-228)
   no enzyme is linked to this step in the database
6. H+ + L-citrulline + phosphate <=> L-ornithine + carbamoyl phosphate (EC 2.1.3.3; RXN-13482)
   enzyme: ornithine carbamoyltransferase [Arabidopsis thaliana], gene not recorded; located in chloroplast
7. L-ornithine [in] => L-ornithine [out] (TRANS-RXN-229)
   no enzyme is linked to this step in the database
8. L-ornithine [in] => L-ornithine [out] (TRANS-RXN-230)
   enzyme: ornithine/ornithine exchanger [Arabidopsis thaliana], encoded by AT1G79900; located in mitochondrion
9. carbamoyl phosphate + ADP + H2O + H+ <=> ammonium + hydrogen carbonate + ATP (EC 2.7.2.2; CARBAMATE-KINASE-RXN)
   enzyme: carbamate kinase [Arabidopsis thaliana], gene not recorded; located in chloroplast
   follows step 6

Genes (7): AT1G66200, AT5G37600, AT5G35630, AT3G17820, AT5G16570, OTC, AT1G79900
